Physiological impact of in vivo stable isotope tracing on cancer metabolism
Physiological impact of in vivo stable isotope tracing on cancer metabolism. Manuel Grima-Reyes, et al. Mol Metab. 2021 Nov;53:101294. PMC8358691, F1

Time course steps of in vivo stable isotope tracing approaches. Lower panel, carbon, and nitrogen fate of labeled glucose and glutamine in main metabolic pathways. PPP, pentose phosphate pathway; HBP, hexosamine biosynthetic pathway; TCA, tricarboxylic acid cycle; ALT, alanine aminotransferase; LDH, lactate dehydrogenase; PDH, pyruvate dehydrogenase; PC, pyruvate carboxylase; GLS, glutaminase; and GDH, glutamate dehydrogenase. Created with BioRender.com.

Automatic matches of the figure's words to Homo sapiens gene names (unchecked): PC, GC, GLS
Automatic matches of the figure's words to Mus musculus gene names (unchecked): oe, pc, Gc, oh, Gls
